MNXR133964: reaction in the MetaNetX namespace

Reaction: N-Succinyl-glycine + H2O = succinate + glycine
Not balanced or not checked.
Compounds:
- N-Succinyl-glycine (MNXM164974; sabiorkM:24582)
- H2O (WATER; mnx:WATER), H2O, charge 0, SMILES [H]O[H]
- succinate (MNXM25; chebi:30031), C4H4O4, charge -2, SMILES O=C([O-])CCC(=O)[O-]
- glycine (MNXM29; chebi:57305), C2H5NO2, charge 0, SMILES [NH3+]CC(=O)[O-]
EC numbers: 3.5.1

The same reaction in each source database:
- SABIO-RK 9749: H2O + N-Succinyl-glycine = Glycine + Succinate
